Organism: Homo sapiens

Receptors in cell-cell communication lists:
1. FFAR1 (Free fatty acid receptor 1): listed by MEBOCOST, MetaLinksDB; metabolite receptor; metabolite activation; metabolite binding; score 984
2. FFAR4 (Free fatty acid receptor 4): listed by MEBOCOST, MetaLinksDB; metabolite receptor; metabolite activation; metabolite binding; score 935
3. AR (Androgen receptor): listed by MetaLinksDB; metabolite binding; score 388
4. ESR1 (Estrogen receptor): listed by MetaLinksDB; metabolite binding; score 388
5. ESR2 (Estrogen receptor beta): listed by MetaLinksDB; metabolite binding; score 388
6. ESRRA (Steroid hormone receptor ERR1): listed by MetaLinksDB; metabolite binding; score 388
7. ESRRB (Steroid hormone receptor ERR2): listed by MetaLinksDB; metabolite binding; score 388
8. ESRRG (Estrogen-related receptor gamma): listed by MetaLinksDB; metabolite binding; score 388
9. GUCY1A1 (Guanylate cyclase soluble subunit alpha-1): listed by MetaLinksDB; metabolite binding; score 555
10. GUCY1A2 (Guanylate cyclase soluble subunit alpha-2): listed by MetaLinksDB; metabolite binding; score 555
11. GUCY1B1 (Guanylate cyclase soluble subunit beta-1): listed by MetaLinksDB; metabolite binding; score 555
12. GUCY2C (Guanylyl cyclase C): listed by MetaLinksDB; metabolite binding; score 517
13. GUCY2D (Retinal guanylyl cyclase 1): listed by MetaLinksDB; metabolite binding; score 517
14. GUCY2F (Retinal guanylyl cyclase 2): listed by MetaLinksDB; metabolite binding; score 517
15. NPR1 (Atrial natriuretic peptide receptor 1): listed by MetaLinksDB; metabolite binding; score 517
16. NPR2 (Atrial natriuretic peptide receptor 2): listed by MetaLinksDB; metabolite binding; score 517
17. NPR3 (Atrial natriuretic peptide receptor 3): listed by MetaLinksDB; metabolite binding; score 517
18. NR0B1 (Nuclear receptor subfamily 0 group B member 1): listed by MetaLinksDB; metabolite binding; score 388
19. NR0B2 (Nuclear receptor subfamily 0 group B member 2): listed by MetaLinksDB; metabolite binding; score 388
20. NR1H2 (Oxysterols receptor LXR-beta): listed by MetaLinksDB; metabolite binding; score 488
21. NR1H3 (Oxysterols receptor LXR-alpha): listed by MetaLinksDB; metabolite binding; score 563
22. NR1H4 (Bile acid receptor): listed by MetaLinksDB; metabolite binding; score 456
23. NR1I2 (Nuclear receptor subfamily 1 group I member 2): listed by MetaLinksDB; metabolite binding; score 453
24. NR1I3 (Nuclear receptor subfamily 1 group I member 3): listed by MetaLinksDB; metabolite binding; score 388
25. NR2C1 (Nuclear receptor subfamily 2 group C member 1): listed by MetaLinksDB; metabolite binding; score 388
26. NR2C2 (Nuclear receptor subfamily 2 group C member 2): listed by MetaLinksDB; metabolite binding; score 388
27. NR2E1 (Nuclear receptor subfamily 2 group E member 1): listed by MetaLinksDB; metabolite binding; score 388
28. NR2F1 (COUP transcription factor 1): listed by MetaLinksDB; metabolite binding; score 388
29. NR2F2 (COUP transcription factor 2): listed by MetaLinksDB; metabolite binding; score 388
30. NR2F6 (Nuclear receptor subfamily 2 group F member 6): listed by MetaLinksDB; metabolite binding; score 388
31. NR3C1 (Glucocorticoid receptor): listed by MetaLinksDB; metabolite binding; score 388
32. NR3C2 (Mineralocorticoid receptor): listed by MetaLinksDB; metabolite binding; score 388
33. NR6A1 (Nuclear receptor subfamily 6 group A member 1): listed by MetaLinksDB; metabolite binding; score 388
34. PGR (Progesterone receptor): listed by MetaLinksDB; metabolite binding; score 444
35. PLD2 (Phospholipase D2): listed by MEBOCOST; metabolite enzyme
36. PPARD (Peroxisome proliferator-activated receptor delta): listed by MetaLinksDB; metabolite binding; score 551
37. PPARG (Peroxisome proliferator-activated receptor gamma): listed by MetaLinksDB; metabolite binding; score 705
38. RARA (Retinoic acid receptor alpha): listed by MetaLinksDB; metabolite binding; score 874
39. RARB (Retinoic acid receptor beta): listed by MetaLinksDB; metabolite binding; score 388
40. RARG (Retinoic acid receptor gamma): listed by MetaLinksDB; metabolite binding; score 388
41. RXRA (Retinoic acid receptor RXR-alpha): listed by MetaLinksDB; metabolite binding; score 742
42. RXRB (Retinoic acid receptor RXR-beta): listed by MetaLinksDB; metabolite binding; score 566
43. RXRG (Retinoic acid receptor RXR-gamma): listed by MetaLinksDB; metabolite binding; score 664
44. SLC27A5 (Long-chain fatty acid transport protein 5): listed by MEBOCOST; metabolite transporter
45. THRA (Thyroid hormone receptor alpha): listed by MetaLinksDB; metabolite binding; score 388
46. THRB (Thyroid hormone receptor beta): listed by MetaLinksDB; metabolite binding; score 388
47. VDR (Vitamin D3 receptor): listed by MetaLinksDB; metabolite binding; score 442

Ligand: Oleic acid